Rose bengal sodium I 125 (USAN)
KEGG drug D05762
Also called: Robengatope I-125 (TN)

## Properties
* Formula: C20H2Cl4I4O5. 2Na
* Exact mass: 1007.4637
* Mol weight: 1017.63

## Efficacy
* Radioactive agent

## Classification
* Anatomical Therapeutic Chemical (ATC) classification > S SENSORY ORGANS > S01 OPHTHALMOLOGICALS > S01J DIAGNOSTIC AGENTS > S01JA Colouring agents > S01JA02 Rose bengal sodium

## Comment
* ATC code: S01JA02
* Chemical structure group: DG01147

## Cross-references
* PubChem: 47207423
* LigandBox: D05762
